Organism: Homo sapiens

Complexes listed under this subunit:
[this subunit] x2 [PDB; PDB:3sah, PDB:3sag, PDB:3saf]
nuclear exosome (RNase complex): [this subunit], EXOSC9, C1D, MPHOSPH6, EXOSC3, DIS3 [Compleat; PMID 11879549, 17412707, 11110791, 11719186]

Subunit: EXOSC10